dibenzofuran
Rattus norvegicus, Comparative Toxicogenomics Database, MeSH C023614

Dibenzofuran analog results in increased expression of mRNA:
- Ackr3, Adh7, Ahrr, Cyp1a1, Aldh3a1, Aldh3a2, Ccl20, Cdkn1a, Cdkn1b, Cyp2f4, Entpd1, Gsta2, Jun, Nptxr, Nqo1, Nr1d2, Pla2g2a, Ptges, Ptgs2, Rbp4, Serpine1, Sim2, Tiparp, Tmem150a (PMID 20566336)

Dibenzofuran analog results in decreased expression of mRNA:
- Aurkb, Bard1, Brca1, Brca2, Ccna2, Ccnb1, Cox4i2, Rad51, Top2a (PMID 20566336)

Dibenzofuran analog results in increased expression of protein:
- Cdkn1b, Cyp1a1 (PMID 20566336)

Dibenzofuran analog affects the localization of protein:
- Ahr (PMID 20566336)

Dibenzofuran analog results in increased activity of protein:
- Ahr (PMID 28669845)

Interactions in context:
- AHR protein promotes the reaction [dibenzofuran analog results in increased expression of CDKN1A mRNA] (PMID 20566336)
- AHR protein promotes the reaction [dibenzofuran analog results in increased expression of CDKN1B mRNA] (PMID 20566336)
- AHR protein promotes the reaction [dibenzofuran analog results in increased expression of GSTA2 mRNA] (PMID 20566336)
- AHR protein promotes the reaction [dibenzofuran analog results in increased expression of PLA2G2A mRNA] (PMID 20566336)
- AHR protein promotes the reaction [dibenzofuran analog results in increased expression of PTGS2 mRNA] (PMID 20566336)
- dibenzofuran binds to and results in increased activity of AHR protein (PMID 21431309)
- dibenzofuran analog inhibits the reaction [3-(2-hydroxy-4-(1,1-dimethylheptyl)phenyl)-4-(3-hydroxypropyl)cyclohexanol binds to CNR1 protein] (PMID 21880487)
- 2,2',4,4',5-brominated diphenyl ether inhibits the reaction [dibenzofuran analog results in increased expression of CYP1A1 mRNA] (PMID 20566336)
- 2,2',4,4'-tetrabromodiphenyl ether inhibits the reaction [dibenzofuran analog results in increased expression of CYP1A1 mRNA] (PMID 20566336)
- 2,2',4,4'-tetrabromodiphenyl ether inhibits the reaction [dibenzofuran analog results in increased expression of CYP1A1 protein] (PMID 20566336)

Effects on cell and tissue processes:
- dibenzofuran inhibits the reaction [carboxyatractyloside results in decreased ATP generation from ADP], in Liver, Mitochondria (PMID 24008156)
- dibenzofuran results in increased negative regulation of ATP:ADP antiporter activity, in Liver, Mitochondria (PMID 24008156)
- dibenzofuran results in increased positive regulation of mitochondrial calcium ion concentration, in Liver, Mitochondria (PMID 24008156)
- dibenzofuran inhibits the reaction [Adenosine Diphosphate results in increased positive regulation of mitochondrial depolarization], in Liver, Mitochondria (PMID 24008156)
- dibenzofuran inhibits the reaction [Calcium results in increased positive regulation of mitochondrial membrane permeability], in Liver, Mitochondria (PMID 24008156)
- dibenzofuran inhibits the reaction [carboxyatractyloside results in increased positive regulation of mitochondrial membrane permeability], in Liver, Mitochondria (PMID 24008156)
- dibenzofuran inhibits the reaction [PPIF protein results in increased regulation of ATP:ADP antiporter activity], in Liver, Mitochondria (PMID 24008156)
